Olfr10 (MGI:MGI:107598)
GO-CAM causal activity model. Organism: Mus musculus.

Annotated activities:
- Or2y1b acts causally upstream of or within G protein-coupled receptor signaling pathway [sequence alignment: PMID 14611657]
- Or2y1b acts causally upstream of or within sensory perception of smell [sequence alignment: PMID 14611657]
- Or2y1b has olfactory receptor activity [sequence alignment: PMID 14611657]
Other statements:
- Or2y1b (located in membrane) [sequence alignment: PMID 14611657]